lbp-6, Protein LBP-6 (Caenorhabditis elegans)

Lipid-related gene in the LIPID MAPS Proteome Database (LMP007920). Gene ID 172390. UniProt O01812.

Synonyms: CELE_W02D3.5
Alternate names: Protein LBP-6
Similarity: Belongs to the calycin superfamily. Fatty-acid binding protein (FABP) family. {ECO:0000305}.
Reactome pathways: Retinoid cycle disease events; Retinoid metabolism and transport; The canonical retinoid cycle in rods (twilight vision); Visual phototransduction
GO function: lipid binding (IEA); transporter activity (IEA)
Domains: Calycin; Calycin-like; Cytosolic fatty-acid binding; Lipocalin/cytosolic fatty-acid binding domain